RHEA:73823: (Kdo)2-lipid IVA (2-8) 3-deoxy-D-manno-octulosonic acid transferase

Enzyme classification: EC 2.4.99.14, (Kdo)2-lipid IVA (2-8) 3-deoxy-D-manno-octulosonic acid transferase
Equation: an alpha-Kdo-(2->4)-alpha-Kdo-(2->6)-lipid IVA + CMP-3-deoxy-beta-D-manno-octulosonate = an alpha-Kdo-(2->8)-alpha-Kdo-(2->4)-alpha-Kdo-(2->6)-lipid IVA + CMP + H(+)
Left side:
- an alpha-Kdo-(2->4)-alpha-Kdo-(2->6)-lipid IVA [a (Kdo)2-lipid IVA(6−)]: CHEBI:176429; formula C40H56N2O37P2R4, charge -6; SMILES *[C@@H](O)CC(=O)N[C@H]1[C@H](OC[C@H]2O[C@H](OP(=O)([O-])[O-])[C@H](NC(=O)C[C@@H](*)O)[C@@H](OC(=O)C[C@@H](*)O)[C@@H]2O)O[C@H](CO[C@]2(C(=O)[O-])C[C@@H](O[C@]3(C(=O)[O-])C[C@@H](O)[C@@H](O)[C@@H]([C@H](O)CO)O3)[C@@H](O)[C@@H]([C@H](O)CO)O2)[C@@H](OP(=O)([O-])[O-])[C@@H]1OC(=O)C[C@@H](*)O
- CMP-3-deoxy-beta-D-manno-octulosonate [CMP-3-deoxy-β-D-manno-octulosonate(2−)]: CHEBI:85987; formula C17H24N3O15P, charge -2; SMILES Nc1ccn([C@@H]2O[C@H](COP(=O)([O-])O[C@@]3(C(=O)[O-])C[C@@H](O)[C@@H](O)[C@@H]([C@H](O)CO)O3)[C@@H](O)[C@H]2O)c(=O)n1
Right side:
- an alpha-Kdo-(2->8)-alpha-Kdo-(2->4)-alpha-Kdo-(2->6)-lipid IVA [a (Kdo)3-lipid IVA(7−)]: CHEBI:192708; formula C48H67N2O44P2R4, charge -7; SMILES *[C@@H](O)CC(=O)N[C@H]1[C@H](OC[C@H]2O[C@H](OP(=O)([O-])[O-])[C@H](NC(=O)C[C@@H](*)O)[C@@H](OC(=O)C[C@@H](*)O)[C@@H]2O)O[C@H](CO[C@]2(C(=O)[O-])C[C@@H](O[C@]3(C(=O)[O-])C[C@@H](O)[C@@H](O)[C@@H]([C@H](O)CO[C@]4(C(=O)[O-])C[C@@H](O)[C@@H](O)[C@@H]([C@H](O)CO)O4)O3)[C@@H](O)[C@@H]([C@H](O)CO)O2)[C@@H](OP(=O)([O-])[O-])[C@@H]1OC(=O)C[C@@H](*)O
- CMP [cytidine 5'-monophosphate(2−)]: CHEBI:60377; formula C9H12N3O8P, charge -2; SMILES Nc1ccn([C@@H]2O[C@H](COP(=O)([O-])[O-])[C@@H](O)[C@H]2O)c(=O)n1
- H(+) [hydron]: CHEBI:15378; formula H, charge 1; SMILES [H+]
Reaction SMILES (left to right): *[C@@H](O)CC(=O)N[C@H]1[C@H](OC[C@H]2O[C@H](OP(=O)([O-])[O-])[C@H](NC(=O)C[C@@H](*)O)[C@@H](OC(=O)C[C@@H](*)O)[C@@H]2O)O[C@H](CO[C@]2(C(=O)[O-])C[C@@H](O[C@]3(C(=O)[O-])C[C@@H](O)[C@@H](O)[C@@H]([C@H](O)CO)O3)[C@@H](O)[C@@H]([C@H](O)CO)O2)[C@@H](OP(=O)([O-])[O-])[C@@H]1OC(=O)C[C@@H](*)O.[H][C@]1([C@H](O)CO)O[C@](OP(=O)([O-])OC[C@H]2O[C@@H](N3C=CC(N)=NC3=O)[C@H](O)[C@@H]2O)(C(=O)[O-])C[C@@H](O)[C@H]1O>>*[C@@H](O)CC(=O)N[C@H]1[C@H](OC[C@H]2O[C@H](OP(=O)([O-])[O-])[C@H](NC(=O)C[C@@H](*)O)[C@@H](OC(=O)C[C@@H](*)O)[C@@H]2O)O[C@H](CO[C@]2(C(=O)[O-])C[C@@H](O[C@]3(C(=O)[O-])C[C@@H](O)[C@@H](O)[C@@H]([C@H](O)CO[C@]4(C(=O)[O-])C[C@@H](O)[C@@H](O)[C@@H]([C@H](O)CO)O4)O3)[C@@H](O)[C@@H]([C@H](O)CO)O2)[C@@H](OP(=O)([O-])[O-])[C@@H]1OC(=O)C[C@@H](*)O.NC1=NC(=O)N([C@@H]2O[C@H](COP(=O)([O-])[O-])[C@@H](O)[C@H]2O)C=C1.[H+]
Status: approved, chemically balanced.
General form of 1 reaction(s):
- alpha-Kdo-(2->4)-alpha-Kdo-(2->6)-lipid IVA (E. coli) + CMP-3-deoxy-beta-D-manno-octulosonate = alpha-Kdo-(2->8)-alpha-Kdo-(2->4)-alpha-Kdo-(2->6)-lipid IVA (E. coli) + CMP + H(+) (RHEA:28154)

Literature: PMID:7744029, PMID:8748024, PMID:10951204, PMID:1382060
